Phytyl diphosphate (cpd03214) in ModelSEED biochemistry

formula C20H39O7P2, charge -3, mass 454.0; SMILES C/C(=C\COP(=O)([O-])OP(=O)([O-])[O-])CCC[C@H](C)CCC[C@H](C)CCCC(C)C; InChIKey ITPLBNCCPZSWEU-PYDDKJGSSA-K

Synonyms: (R)-phytyl diphosphate(3-); phytyl pyrophosphate; phytyl-PP

KEGG C05427; MetaCyc PHYTYL-PYROPHOSPHATE; ChEBI 75434; BiGG phdp

Formed in:
- 3 NADPH + 3 H+ + Geranylgeranyl diphosphate => 3 NADP + Phytyl diphosphate (rxn01487, EC 1.3.1.83)
- PPi + Vitamin K <=> H+ + Phytyl diphosphate + RING (rxn06430)
- PPi + Vitamin E <=> H+ + Phytyl diphosphate + RING (rxn06541)
- NADPH + H+ + Tetrahydrogeranylgeranyl diphosphate => NADP + Phytyl diphosphate (rxn14261, EC 1.3.1.-)
- phytolmonophosphate + Nucleoside-Triphosphates <=> Phytyl diphosphate + Nucleoside-Diphosphates (rxn24429, EC 2.7.4.-)
- NADPH + 5 H+ + Geranylgeranyl diphosphate => NADP + Phytyl diphosphate (rxn31424)
- ATP + phytolmonophosphate <=> ADP + Phytyl diphosphate (rxn37293, EC 2.7.4.-)
- CTP + phytolmonophosphate <=> CDP + Phytyl diphosphate (rxn37294, EC 2.7.4.-)
- dATP + phytolmonophosphate <=> dADP + Phytyl diphosphate (rxn37295, EC 2.7.4.-)
- dCTP + phytolmonophosphate <=> dCDP + Phytyl diphosphate (rxn37296, EC 2.7.4.-)
- dGTP + phytolmonophosphate <=> dGDP + Phytyl diphosphate (rxn37297, EC 2.7.4.-)
- dUTP + phytolmonophosphate <=> dUDP + Phytyl diphosphate (rxn37298, EC 2.7.4.-)
- GTP + phytolmonophosphate <=> GDP + Phytyl diphosphate (rxn37299, EC 2.7.4.-)
- ITP + phytolmonophosphate <=> IDP + Phytyl diphosphate (rxn37300, EC 2.7.4.-)
- TTP + phytolmonophosphate <=> dTDP + Phytyl diphosphate (rxn37301, EC 2.7.4.-)
- UTP + phytolmonophosphate <=> UDP + Phytyl diphosphate (rxn37302, EC 2.7.4.-)
- ATP + phytolmonophosphate => dGDP + Phytyl diphosphate (rxn38974, EC 2.7.4.-)
- 3 NADPH + 2 H+ + geranylgeranyl diphosphate => 3 NADP + Phytyl diphosphate (rxn49753)
- NTP + phytolmonophosphate <=> NDP + Phytyl diphosphate (rxn50758)
Consumed in:
- Chlorophyllide + Phytyl diphosphate <=> PPi + Mg + Bacterio-pheophytins (rxn03280)
- 2 H+ + Chlorophyllide + Phytyl diphosphate <=> PPi + Chlorophyll a (rxn04161, EC 2.5.1.62)
- 1-4-Dihydroxy-2-naphthoate + Phytyl diphosphate => CO2 + PPi + H+ + Demethylphylloquinone (rxn04673, EC 2.5.1.-)
- Chlorophyllide + Phytyl diphosphate <=> PPi + Bacterio-chlorophylls (rxn06789)
- H+ + Homogentisate + Phytyl diphosphate => CO2 + PPi + 2-Methyl-6-phytylquinol (rxn07331, EC 2.5.1.-, 2.5.1.115)
- H+ + Phytyl diphosphate + Chlorophyllide b <=> PPi + Chlorophyll b (rxn15937, EC 2.5.1.-, 2.5.1.62)
- H+ + 1-4-Dihydroxy-2-naphthoate + Phytyl diphosphate => CO2 + PPi + 3-phytyl-1,4-naphtoquinol (rxn24310, EC 2.5.1.-)
- Homogentisate + Phytyl diphosphate <=> CO2 + PPi + 2-methyl-6-phytyl-1,4-benzoquinone (rxn33007)
- ADP + Phytyl diphosphate => dGTP + phytolmonophosphate (rxn38973, EC 2.7.4.-)
- NADPH + H+ + 2 Phytyl diphosphate => NADP + 2 PPi + (6R,10R,14E,18E,23R,27R)-2,6,10-octamethyldotriaconta-14,18-diene (rxn40645, EC 2.5.1.ca)
- H+ + Phytyl diphosphate + 1,4-diketo-2-naphthoate => CO2 + PPi + Demethylphylloquinone (rxn44318, EC 2.5.1.130)
- 2 H+ + Phytyl diphosphate + chlorophyllide a <=> PPi + Chlorophyll a (rxn49131)
- Phytyl diphosphate + 3 Sulfur-Acceptors <=> 6 H+ + Geranylgeranyl diphosphate + 3 Donor-H2 (rxn55672)
- H+ + Phytyl diphosphate + Divinyl chlorophyllide a <=> PPi + 3,8-divinyl chlorophyll a (rxn59798)
- H+ + Phytyl diphosphate + chlorophyllide b2 <=> PPi + chlorophyll b2 (rxn60408)